ModelSEED biochemistry: EC 2.7.7 (part 2 of 3)

295 reactions.

H+ + Glucose-1-phosphate + TTP <=> PPi + dTDPglucose
  dTTP:alpha-D-glucose-1-phosphate thymidylyltransferase, rxn01675; EC 2.7.7.24; dG'0 0.2 +/- 0.0 kcal/mol (openTECR); KEGG R02328; MetaCyc DTDPGLUCOSEPP-RXN; BiGG G1PTMT, G1PTT; Rhea 15225, 15226, 15227, 15228; also called TDP-glucose pyrophosphorylase; dTDP-glucose pyrophosphorylase; dTDP-glucose synthase; glucose 1-phosphate thymidylyltransferase
H+ + Glucose-1-phosphate + TTP <=> PPi + dTDPglucose
  dTTP:alpha-D-glucose-1-phosphate thymidylyltransferase, rxn33709; EC 2.7.7.24; dG'0 0.2 +/- 0.0 kcal/mol (openTECR); KEGG R02328; MetaCyc DTDPGLUCOSEPP-RXN; BiGG G1PTMT, G1PTT; Rhea 15225, 15226, 15227, 15228; also called TDP-glucose pyrophosphorylase; dTDP-glucose pyrophosphorylase; dTDP-glucose synthase; glucose 1-phosphate thymidylyltransferase; obsolete duplicate of rxn01675, rxn33710, rxn33714, rxn33715
H+ + Glucose-1-phosphate + TTP <=> PPi + dTDPglucose
  dTTP:alpha-D-glucose-1-phosphate thymidylyltransferase, rxn33710; EC 2.7.7.24; dG'0 0.2 +/- 0.0 kcal/mol (openTECR); KEGG R02328; MetaCyc DTDPGLUCOSEPP-RXN; BiGG G1PTMT, G1PTT; Rhea 15225, 15226, 15227, 15228; also called TDP-glucose pyrophosphorylase; dTDP-glucose pyrophosphorylase; dTDP-glucose synthase; glucose 1-phosphate thymidylyltransferase; obsolete duplicate of rxn01675, rxn33709, rxn33714, rxn33715
H+ + Glucose-1-phosphate + TTP <=> PPi + dTDPglucose
  dTTP:alpha-D-glucose-1-phosphate thymidylyltransferase, rxn33714; EC 2.7.7.24; dG'0 0.2 +/- 0.0 kcal/mol (openTECR); KEGG R02328; MetaCyc DTDPGLUCOSEPP-RXN; BiGG G1PTMT, G1PTT; Rhea 15225, 15226, 15227, 15228; also called TDP-glucose pyrophosphorylase; dTDP-glucose pyrophosphorylase; dTDP-glucose synthase; glucose 1-phosphate thymidylyltransferase; obsolete duplicate of rxn01675, rxn33709, rxn33710, rxn33715
H+ + Glucose-1-phosphate + TTP <=> PPi + dTDPglucose
  dTTP:alpha-D-glucose-1-phosphate thymidylyltransferase, rxn33715; EC 2.7.7.24; dG'0 0.2 +/- 0.0 kcal/mol (openTECR); KEGG R02328; MetaCyc DTDPGLUCOSEPP-RXN; BiGG G1PTMT, G1PTT; Rhea 15225, 15226, 15227, 15228; also called TDP-glucose pyrophosphorylase; dTDP-glucose pyrophosphorylase; dTDP-glucose synthase; glucose 1-phosphate thymidylyltransferase; obsolete duplicate of rxn01675, rxn33709, rxn33710, rxn33714
ATP <=> PPi + tRNAs-with-CCA
  CCA-adding enzyme, rxn29928; EC 2.7.7.25; also called tRNA CCA-diphosphorylase; tRNA CCA-pyrophosphorylase; tRNA adenylyltransferase; tRNA-nucleotidyltransferase; not balanced as written (MI:C:18/H:24/N:6/O:15/P:2/R:1|CI:-1)
ATP <=> PPi + tRNAs-with-CCA
  CCA-adding enzyme, rxn39021; EC 2.7.7.25; also called tRNA CCA-diphosphorylase; tRNA CCA-pyrophosphorylase; tRNA adenylyltransferase; tRNA-nucleotidyltransferase; not balanced as written (MI:C:18/H:24/N:6/O:15/P:2/R:1|CI:-1); obsolete duplicate of rxn29928
ATP + H+ + Glucose-1-phosphate <=> PPi + ADPglucose
  ATP:alpha-D-glucose-1-phosphate adenylyltransferase, rxn00695; EC 2.7.7.27; dG'0 -0.1 +/- 0.0 kcal/mol (openTECR); KEGG R00948; MetaCyc GLUC1PADENYLTRANS-RXN, RXN-11988; BiGG GLGC, GLGCr; Rhea 12120, 12121, 12122, 12123; also called ADP glucose pyrophosphorylase; ADP-glucose pyrophosphorylase; ADP-glucose synthase; ADP-glucose synthetase
ATP + H+ + Glucose-1-phosphate <=> PPi + ADPglucose
  adenosine diphosphate glucose pyrophosphorylase, rxn19776; EC 2.7.7.27; dG'0 -0.1 +/- 0.0 kcal/mol (openTECR); KEGG R00948; MetaCyc GLUC1PADENYLTRANS-RXN, RXN-11988; BiGG GLGC, GLGCr; Rhea 12120, 12121, 12122, 12123; also called ADP glucose pyrophosphorylase; ADP-glucose pyrophosphorylase; ADP-glucose synthase; ADP-glucose synthetase; obsolete duplicate of rxn00695
50 ATP + 50 Glucose-1-phosphate <=> 50 ADP + 50 PPi + Starch
  ADP Glucose Pyrophosphorylase, rxn33894; EC 2.7.7.27; not balanced as written (MI:C:-288/H:-480/O:-240/R:2)
NTP + Hexose 1-phosphate <=> PPi + NDP-hexose
  NTP:hexose-1-phosphate nucleotidyltransferase, rxn02256; EC 2.7.7.28; not balanced as written (MI:H:-1/O:-1/R:1)
GTP + H+ + alpha-D-Hexose 1-phosphate <=> PPi + GDPhexose
  GTP:alpha-D-hexose-1-phosphate gluanylyltransferase, rxn02378; EC 2.7.7.28; dG'0 0.1 +/- 1.0 kcal/mol (openTECR); KEGG R03318
NTP + beta-L-Aldose 1-phosphate <=> PPi + H+ + NDP-hexose
  NTP:hexose-1-phosphate nucleotidyltransferase, rxn11979; EC 2.7.7.28; KEGG R03149; not balanced as written (MI:H:-1/O:-1/R:1)
Alpha-D-aldose-1-phosphates + Nucleoside-Triphosphates <=> PPi + NDP-hexose
  nucleoside diphosphohexose pyrophosphorylase, rxn17706; EC 2.7.7.28; MetaCyc 2.7.7.28-RXN; also called GDP hexose pyrophosphorylase; GTP:alpha-D-hexose-1-phosphate guanylyltransferase; NDP hexose pyrophosphorylase; NTP:alpha-D-aldose-1-phosphate nucleotidyltransferase; not balanced as written (MI:C:6/H:10/O:5/R:-1|CI:-1)
GTP + H+ + L-Fucose 1-phosphate <=> PPi + GDP-L-fucose
  GTP:beta-L-fucose-1-phosphate guanylyltransferase, rxn01431; EC 2.7.7.30; dG'0 -0.5 +/- 0.6 kcal/mol (eQuilibrator); KEGG R01951; also called Fucose-1-phosphate guanylyltransferase
GTP + H+ + L-Fucose 1-phosphate <=> PPi + GUANOSINE_DIPHOSPHATE_FUCOSE
  GDP fucose pyrophosphorylase, rxn17707; EC 2.7.7.30; dG'0 -0.5 +/- 0.6 kcal/mol (eQuilibrator); MetaCyc 2.7.7.30-RXN; also called GDP-L-fucose pyrophosphorylase; GDP-fucose pyrophosphorylase; GTP:L-fucose-1-phosphate guanylyltransferase; GTP:beta-L-fucose-1-phosphate guanylyltransferase
GTP + H+ + L-Fucose 1-phosphate <=> PPi + GDP-L-fucose
  Fucose-1-phosphate guanylyltransferase, rxn32533; EC 2.7.7.30; dG'0 -0.5 +/- 0.6 kcal/mol (eQuilibrator); KEGG R01951; also called GTP:beta-L-fucose-1-phosphate guanylyltransferase; obsolete duplicate of rxn01431, rxn32536
GTP + H+ + L-Fucose 1-phosphate <=> PPi + GDP-L-fucose
  Fucose-1-phosphate guanylyltransferase, rxn32536; EC 2.7.7.30; dG'0 -0.5 +/- 0.6 kcal/mol (eQuilibrator); KEGG R01951; also called GTP:beta-L-fucose-1-phosphate guanylyltransferase; obsolete duplicate of rxn01431, rxn32533
GTP + H+ + L-Fucose 1-phosphate <=> PPi + GDP-beta-L-fucose
  unnamed reaction, rxn44015; EC 2.7.7.30; dG'0 0.6 +/- 1.5 kcal/mol (dGPredictor); MetaCyc 2.7.7.30-RXN; Rhea 13549, 13550, 13551, 13552
Deoxynucleoside triphosphate <=> PPi
  Deoxynucleoside triphosphate:DNA deoxynucleotidyltransferase, rxn05820; EC 2.7.7.31, 2.7.7.49, 2.7.7.7; also called (DNA-directed); not balanced as written (MI:C:-5/H:-8/O:-5/P:-1/R:-1)
Deoxynucleoside triphosphate <=> PPi + DNA
  Deoxynucleoside triphosphate:DNA deoxynucleotidyltransferase, rxn15041; EC 2.7.7.31, 2.7.7.49, 2.7.7.7; KEGG R00379; not balanced as written (MI:C:10/H:15/O:8/P:1/R:2|CI:-2)
Deoxy-Ribonucleoside-Triphosphates <=> PPi
  terminal addition enzyme, rxn19632; EC 2.7.7.31, 2.7.7.49, 2.7.7.7; also called DNA nucleotidylexotransferase; TdT; addase; deoxynucleotidyl terminal transferase; not balanced as written (MI:C:-5/H:-8/O:-5/P:-1/R:-1)
Deoxy-Ribonucleoside-Triphosphates <=> PPi
  DNA-DIRECTED-DNA-POLYMERASE-RXN.n, rxn27833; EC 2.7.7.31, 2.7.7.49, 2.7.7.7; also called DNA nucleotidylexotransferase; TdT; addase; deoxynucleotidyl terminal transferase; not balanced as written (MI:C:-5/H:-8/O:-5/P:-1/R:-1); obsolete duplicate of rxn19632
H+ + D-Galactose 1-phosphate + TTP <=> PPi + dTDP-galactose
  dTTP:alpha-D-galactose-1-phosphate thymidylyltransferase, rxn01676; EC 2.7.7.32; dG'0 0.2 +/- 0.0 kcal/mol (openTECR); KEGG R02329; MetaCyc 2.7.7.32-RXN; also called dTDP galactose pyrophosphorylase; galactose 1-phosphate thymidylyl transferase; galactose-1-phosphate thymidylyltransferase; thymidine diphosphogalactose pyrophosphorylase
H+ + D-Galactose 1-phosphate + TTP <=> PPi + dTDP-galactose
  dTTP:alpha-D-galactose-1-phosphate thymidylyltransferase, rxn32159; EC 2.7.7.32; dG'0 0.2 +/- 0.0 kcal/mol (openTECR); KEGG R02329; MetaCyc 2.7.7.32-RXN; also called dTDP galactose pyrophosphorylase; galactose 1-phosphate thymidylyl transferase; galactose-1-phosphate thymidylyltransferase; thymidine diphosphogalactose pyrophosphorylase; obsolete duplicate of rxn01676, rxn32178
H+ + D-Galactose 1-phosphate + TTP <=> PPi + dTDP-galactose
  dTTP:alpha-D-galactose-1-phosphate thymidylyltransferase, rxn32178; EC 2.7.7.32; dG'0 0.2 +/- 0.0 kcal/mol (openTECR); KEGG R02329; MetaCyc 2.7.7.32-RXN; also called dTDP galactose pyrophosphorylase; galactose 1-phosphate thymidylyl transferase; galactose-1-phosphate thymidylyltransferase; thymidine diphosphogalactose pyrophosphorylase; obsolete duplicate of rxn01676, rxn32159
CTP + H+ + Glucose-1-phosphate <=> PPi + CDP-glucose
  CTP:alpha-D-glucose-1-phosphate cytidylyltransferase, rxn00702; EC 2.7.7.33; dG'0 0.2 +/- 0.2 kcal/mol (openTECR); KEGG R00956; MetaCyc 2.7.7.33-RXN, RXN-11988; BiGG CDPGLU; also called CDP glucose pyrophosphorylase; CTP:D-glucose-1-phosphate cytidylyltransferase; cytidine diphosphate glucose pyrophosphorylase; cytidine diphosphate-D-glucose pyrophosphorylase
GTP + H+ + Glucose-1-phosphate <=> PPi + GDP-glucose
  GTP:alpha-D-glucose-1-phosphate guanylyltransferase, rxn00700; EC 2.7.7.34; dG'0 0.1 +/- 1.0 kcal/mol (openTECR); KEGG R00954; MetaCyc 2.7.7.34-RXN, RXN-11988; also called GDP glucose pyrophosphorylase; Glucose-1-phosphate guanylyltransferase; glucose-1-phosphate guanylyltransferase; guanosine diphosphoglucose pyrophosphorylase
GTP + H+ + Glucose-1-phosphate <=> PPi + GDP-glucose
  Glucose-1-phosphate guanylyltransferase, rxn32349; EC 2.7.7.34; dG'0 0.1 +/- 1.0 kcal/mol (openTECR); KEGG R00954; MetaCyc 2.7.7.34-RXN, RXN-11988; also called GDP glucose pyrophosphorylase; GTP:alpha-D-glucose-1-phosphate guanylyltransferase; guanosine diphosphoglucose pyrophosphorylase; obsolete duplicate of rxn00700, rxn32351, rxn32352, rxn32355
GTP + H+ + Glucose-1-phosphate <=> PPi + GDP-glucose
  Glucose-1-phosphate guanylyltransferase, rxn32351; EC 2.7.7.34; dG'0 0.1 +/- 1.0 kcal/mol (openTECR); KEGG R00954; MetaCyc 2.7.7.34-RXN, RXN-11988; also called GDP glucose pyrophosphorylase; GTP:alpha-D-glucose-1-phosphate guanylyltransferase; guanosine diphosphoglucose pyrophosphorylase; obsolete duplicate of rxn00700, rxn32349, rxn32352, rxn32355
GTP + H+ + Glucose-1-phosphate <=> PPi + GDP-glucose
  Glucose-1-phosphate guanylyltransferase, rxn32352; EC 2.7.7.34; dG'0 0.1 +/- 1.0 kcal/mol (openTECR); KEGG R00954; MetaCyc 2.7.7.34-RXN, RXN-11988; also called GDP glucose pyrophosphorylase; GTP:alpha-D-glucose-1-phosphate guanylyltransferase; guanosine diphosphoglucose pyrophosphorylase; obsolete duplicate of rxn00700, rxn32349, rxn32351, rxn32355
GTP + H+ + Glucose-1-phosphate <=> PPi + GDP-glucose
  Glucose-1-phosphate guanylyltransferase, rxn32355; EC 2.7.7.34; dG'0 0.1 +/- 1.0 kcal/mol (openTECR); KEGG R00954; MetaCyc 2.7.7.34-RXN, RXN-11988; also called GDP glucose pyrophosphorylase; GTP:alpha-D-glucose-1-phosphate guanylyltransferase; guanosine diphosphoglucose pyrophosphorylase; obsolete duplicate of rxn00700, rxn32349, rxn32351, rxn32352
ADP + H+ + ribose-5-phosphate <=> Phosphate + ADPribose
  ADP:D-ribose-5-phosphate adenylyltransferase, rxn00773; EC 2.7.7.35; dG'0 1.2 +/- 1.8 kcal/mol (dGPredictor); KEGG R01052; MetaCyc 2.7.7.35-RXN; Rhea 14529, 14530, 14531, 14532; also called ADP ribose phosphorylase; Ribose-5-phosphate adenylyltransferase; adenosine diphosphoribose phosphorylase; ribose-5-phosphate adenylyltransferase
ADP + H+ + ribose-5-phosphate <=> Phosphate + ADPribose
  ADP:D-ribose-5-phosphate adenylyltransferase, rxn14360; EC 2.7.7.35; dG'0 1.2 +/- 1.8 kcal/mol (dGPredictor); KEGG R01052; MetaCyc 2.7.7.35-RXN; Rhea 14529, 14530, 14531, 14532; also called ADP ribose phosphorylase; Ribose-5-phosphate adenylyltransferase; adenosine diphosphoribose phosphorylase; ribose-5-phosphate adenylyltransferase; obsolete duplicate of rxn00773, rxn33061
ADP + H+ + alpha-D-Ribose 5-phosphate <=> Phosphate + ADPribose
  ADP:D-ribose-5-phosphate adenylyltransferase, rxn15111; EC 2.7.7.35; KEGG R01052
ADP + H+ + ribose-5-phosphate <=> Phosphate + ADPribose
  Ribose-5-phosphate adenylyltransferase, rxn33061; EC 2.7.7.35; dG'0 1.2 +/- 1.8 kcal/mol (dGPredictor); KEGG R01052; MetaCyc 2.7.7.35-RXN; Rhea 14529, 14530, 14531, 14532; also called ADP ribose phosphorylase; ADP:D-ribose-5-phosphate adenylyltransferase; adenosine diphosphoribose phosphorylase; obsolete duplicate of rxn00773, rxn14360
ADP + beta-L-Aldose 1-phosphate <=> Phosphate + ADP-aldose
  ADP:alpha-D-aldose-1-phosphate adenylyltransferase, rxn06322; EC 2.7.7.36; KEGG R03142
ADP + H+ + Glucose-1-phosphate <=> Phosphate + ADPglucose
  ADP:alpha-D-aldose-1-phosphate adenylyltransferase, rxn12158; EC 2.7.7.36; dG'0 1.6 +/- 0.9 kcal/mol (openTECR); KEGG R08515; Rhea 47708, 47709, 47710, 47711
ADP + Alpha-D-aldose-1-phosphates <=> Phosphate + ADP-Aldoses
  aldose-1-phosphate adenylyltransferase, rxn17708; EC 2.7.7.36; MetaCyc 2.7.7.36-RXN; also called ADP sugar phosphorylase; ADP:aldose-1-phosphate adenylyltransferase; ADP:alpha-D-aldose-1-phosphate adenylyltransferase; ADPaldose phosphorylase
UTP + H+ + L-Arabinose 1-phosphate <=> PPi + UDP-L-arabinose
  UTP:aldose-1-phosphate nucleotidyltransferase, rxn02208; EC 2.7.7.37; dG'0 -3.3 +/- 0.5 kcal/mol (eQuilibrator)
NDP + beta-L-Aldose 1-phosphate <=> Phosphate + H+ + NDP-aldose
  NDP:alpha-D-aldose-1-phosphate nucleotidyltransferase, rxn06323; EC 2.7.7.37; KEGG R03143; not balanced as written (MI:C:-6/H:-12/O:-6/R:2)
UDP + H+ + beta-L-Arabinose 1-phosphate <=> Phosphate + UDP-L-arabinose
  UTP:UTP-monosaccharide-1-phosphate uridylyltransferase, rxn11974; EC 2.7.7.37; dG'0 3.5 +/- 1.5 kcal/mol (dGPredictor); MetaCyc RXN-7381; also called UTP:aldose-1-phosphate nucleotidyltransferase
Alpha-D-aldose-1-phosphates + Nucleoside-Diphosphates <=> Phosphate + H+ + NDP-aldose
  sugar nucleotide phosphorylase, rxn17709; EC 2.7.7.37; MetaCyc 2.7.7.37-RXN; also called NDP sugar phosphorylase; NDP:aldose-1-phosphate nucleotidyltransferase; NDP:alpha-D-aldose-1-phosphate nucleotidyltransferase; NDPaldose phosphorylase
UDP + H+ + beta-L-Arabinose 1-phosphate <=> Phosphate + UDP-L-ARABINOSE
  RXN-7381.c, rxn24285; EC 2.7.7.37; dG'0 -0.6 +/- 0.5 kcal/mol (eQuilibrator); MetaCyc RXN-7381
UTP + H+ + beta-L-Arabinose 1-phosphate <=> PPi + UDP-L-ARABINOSE
  RXN-7401.c, rxn24286; EC 2.7.7.37; dG'0 -3.0 +/- 0.5 kcal/mol (eQuilibrator); MetaCyc RXN-7401
UDP + H+ + beta-L-Arabinose 1-phosphate <=> Phosphate + UDP-L-arabinofuranose
  RXN-7381.c.metaexp.CPD-12511, rxn37281; EC 2.7.7.37; dG'0 1.4 +/- 0.5 kcal/mol (eQuilibrator); MetaCyc RXN-7381
CTP + KDO => PPi + CMP-KDO
  CTP:3-deoxy-D-manno-octulosonate cytidylyltransferase, rxn02405; EC 2.7.7.38; KEGG R03351; MetaCyc CPM-KDOSYNTH-RXN; BiGG DMOCT, KDOCT, KDOCT2; Rhea 23448, 23449, 23450, 23451; also called 2-keto-3-deoxyoctonate cytidylyltransferase; 3-Deoxy-D-manno-octulosonate cytidylyltransferase; 3-deoxy-manno-octulosonate cytidylyltransferase; 3-deoxy-manno-octulosonatecytidylyltransferase
PPi => CTP + KDO
  unnamed reaction, rxn47793; EC 2.7.7.38; MetaCyc CPM-KDOSYNTH-RXN; not balanced as written (MI:C:-17/H:-24/N:-3/O:-15/P:-1|CI:2)
CTP + H+ + Glycerol-3-phosphate <=> PPi + CDPglycerol
  CTP:sn-glycerol-3-phosphate cytidylyltransferase, rxn00621; EC 2.7.7.39; dG'0 -1.5 +/- 0.5 kcal/mol (eQuilibrator); KEGG R00856; MetaCyc 2.7.7.39-RXN; BiGG G3PCT; Rhea 13361, 13362, 13363, 13364; also called CDP-glycerol pyrophosphorylase; CTP:glycerol 3-phosphate cytidylyltransferase; Gro-PCT; cytidine diphosphate glycerol pyrophosphorylase
CTP + H+ + Ribitol 5-phosphate <=> PPi + CDP-ribitol
  CTP:D-ribitol-5-phosphate cytidylyltransferase, rxn02089; EC 2.7.7.40; dG'0 -3.0 +/- 0.5 kcal/mol (eQuilibrator); KEGG R02921; MetaCyc 2.7.7.40-RXN; Rhea 12456, 12457, 12458, 12459; also called CDP ribitol pyrophosphorylase; D-ribitol-5-phosphate cytidylyltransferase; cytidine diphosphate ribitol pyrophosphorylase; cytidine diphosphoribitol pyrophosphorylase
CTP + H+ + 0.01 1,2-diacyl-sn-glycerol 3-phosphate <=> PPi + 0.01 CDP-diacylglycerol
  PHCYT_BS, rxn05272; EC 2.7.7.41; also called phosphatidate cytidylyltransferase; not balanced as written (MI:C:-8.910/H:-11.880/N:-2.970/O:-6.930/P:-0.990)
CTP + H+ + 1,2-diacyl-sn-glycerol 3-phosphate <=> PPi + CDP-diacylglycerol
  CTP:phosphatidate cytidyltransferase, rxn06043; EC 2.7.7.41; KEGG R01799; BiGG DASYN, DASYN_EC, PHCYT; also called CDP-Diacylglycerol synthetase (Ecoli); phosphatidate cytidylyltransferase
CTP + 1,2-didodecanoyl-sn-glycerol 3-phosphate <=> PPi + CDP-1,2-didodecanoylglycerol
  CDP-diacylglycerol synthetase (n-C12:0), rxn08306; EC 2.7.7.41; BiGG DASYN120
CTP + 1,2-ditetradecanoyl-sn-glycerol 3-phosphate <=> PPi + CDP-1,2-ditetradecanoylglycerol
  CDP-diacylglycerol synthetase (n-C14:0), rxn08307; EC 2.7.7.41; BiGG DASYN140
CTP + 1,2-ditetradec-7-enoyl-sn-glycerol 3-phosphate <=> PPi + CDP-1,2-ditetradec-7-enoylglycerol
  CDP-diacylglycerol synthetase (n-C14:1), rxn08308; EC 2.7.7.41; BiGG DASYN141
CTP + 1,2-dihexadecanoyl-sn-glycerol 3-phosphate <=> PPi + CDP-1,2-dihexadecanoylglycerol
  CDP-diacylglycerol synthetase (n-C16:0), rxn08309; EC 2.7.7.41; BiGG DASYN160
CTP + 1,2-dihexadec-9-enoyl-sn-glycerol 3-phosphate <=> PPi + CDP-1,2-dihexadec-9-enoylglycerol
  CDP-diacylglycerol synthetase (n-C16:1), rxn08310; EC 2.7.7.41; BiGG DASYN161
CTP + 1,2-dioctadecanoyl-sn-glycerol 3-phosphate <=> PPi + CDP-1,2-dioctadecanoylglycerol
  CDP-diacylglycerol synthetase (n-C18:0), rxn08311; EC 2.7.7.41; BiGG DASYN180
CTP + 1,2-dioctadec-11-enoyl-sn-glycerol 3-phosphate <=> PPi + CDP-1,2-dioctadec-11-enoylglycerol
  CDP-diacylglycerol synthetase (n-C18:1), rxn08312; EC 2.7.7.41; BiGG DASYN181
CTP + 1,2-diisoheptadecanoyl-sn-glycerol 3-phosphate <=> PPi + CDP-1,2-diisoheptadecanoylglycerol
  isoheptadecanoyl-phosphatidate cytidylyltransferase, rxn10220; EC 2.7.7.41
CTP + 1,2-dianteisoheptadecanoyl-sn-glycerol 3-phosphate <=> PPi + CDP-1,2-dianteisoheptadecanoylglycerol
  anteisoheptadecanoyl-phosphatidate cytidylyltransferase, rxn10221; EC 2.7.7.41
CTP + 1,2-diisotetradecanoyl-sn-glycerol 3-phosphate <=> PPi + CDP-1,2-diisotetradecanoylglycerol
  isotetradecanoyl-phosphatidate cytidylyltransferase, rxn10222; EC 2.7.7.41
CTP + 1,2-diisopentadecanoyl-sn-glycerol 3-phosphate <=> PPi + CDP-1,2-diisopentadecanoylglycerol
  isopentadecanoyl-phosphatidate cytidylyltransferase, rxn10223; EC 2.7.7.41
CTP + 1,2-dianteisopentadecanoyl-sn-glycerol 3-phosphate <=> PPi + CDP-1,2-dianteisopentadecanoylglycerol
  anteisopentadecanoyl-phosphatidate cytidylyltransferase, rxn10224; EC 2.7.7.41
CTP + 1,2-diisohexadecanoyl-sn-glycerol 3-phosphate <=> PPi + CDP-1,2-diisohexadecanoylglycerol
  isohexadecanoyl-phosphatidate cytidylyltransferase, rxn10225; EC 2.7.7.41
CTP + H+ + PhosphatidicacidHpspecific <=> PPi + CDP-DiacylglycerolHpspecific
  DASYN_HP, rxn10992; EC 2.7.7.41; also called CDP-DiacylglycerolsynthetaseHpspecific; not balanced as written (CPDFORMERROR)
CTP + H+ + L-PHOSPHATIDATE <=> PPi + CDPDIACYLGLYCEROL
  cytidine diphosphoglyceride pyrophosphorylase, rxn19270; EC 2.7.7.41; MetaCyc CDPDIGLYSYN-RXN; also called CDP diglyceride pyrophosphorylase; CDP-DG; CDP-diacylglyceride synthetase; CDP-diacylglycerol synthase
CTP + H+ + L-PHOSPHATIDATE <=> PPi + CDPDIACYLGLYCEROL
  cytidine diphosphoglyceride pyrophosphorylase, rxn19271; EC 2.7.7.41; MetaCyc CDPDIGLYSYN-RXN; also called CDP diglyceride pyrophosphorylase; CDP-DG; CDP-diacylglyceride synthetase; CDP-diacylglycerol synthase; obsolete duplicate of rxn19270, rxn19273, rxn19274, rxn19275
CTP + H+ + dipalmitoyl phosphatidate <=> PPi + CDP-1,2-dipalmitoylglycerol
  cytidine diphosphoglyceride pyrophosphorylase, rxn19272; EC 2.7.7.41; dG'0 -3.0 +/- 0.5 kcal/mol (eQuilibrator); MetaCyc CDPDIGLYSYN-RXN; also called CDP diglyceride pyrophosphorylase; CDP-DG; CDP-diacylglyceride synthetase; CDP-diacylglycerol synthase
CTP + H+ + L-PHOSPHATIDATE <=> PPi + CDPDIACYLGLYCEROL
  cytidine diphosphoglyceride pyrophosphorylase, rxn19273; EC 2.7.7.41; MetaCyc CDPDIGLYSYN-RXN; also called CDP diglyceride pyrophosphorylase; CDP-DG; CDP-diacylglyceride synthetase; CDP-diacylglycerol synthase; obsolete duplicate of rxn19270, rxn19271, rxn19274, rxn19275
CTP + H+ + L-PHOSPHATIDATE <=> PPi + CDPDIACYLGLYCEROL
  cytidine diphosphoglyceride pyrophosphorylase, rxn19274; EC 2.7.7.41; MetaCyc CDPDIGLYSYN-RXN; also called CDP diglyceride pyrophosphorylase; CDP-DG; CDP-diacylglyceride synthetase; CDP-diacylglycerol synthase; obsolete duplicate of rxn19270, rxn19271, rxn19273, rxn19275
CTP + H+ + L-PHOSPHATIDATE <=> PPi + CDPDIACYLGLYCEROL
  cytidine diphosphoglyceride pyrophosphorylase, rxn19275; EC 2.7.7.41; MetaCyc CDPDIGLYSYN-RXN; also called CDP diglyceride pyrophosphorylase; CDP-DG; CDP-diacylglyceride synthetase; CDP-diacylglycerol synthase; obsolete duplicate of rxn19270, rxn19271, rxn19273, rxn19274
CTP + H+ + 2-3-4-Saturated-L-Phosphatidates <=> PPi + CDP-2-3-4-Saturated-Diacylglycerols
  phosphatidate cytidylyltransferase, rxn26359; EC 2.7.7.41; MetaCyc RXN0-5515
CTP + H+ + 2-3-4-Saturated-L-Phosphatidates <=> PPi + CDP-2-3-4-Saturated-Diacylglycerols
  phosphatidate cytidylyltransferase, rxn26360; EC 2.7.7.41; MetaCyc RXN0-5515; obsolete duplicate of rxn26359, rxn37815, rxn38533
CTP + H+ + 1-(9Z-octadecenoyl)-2-hexadecanoyl-sn-glycero-3-phosphate <=> PPi + CDP-1-18:1(9Z)-2-16:0-glycerol
  RXNQT-4389.d, rxn27745; EC 2.7.7.41
CTP + H+ + 1,2-(9Z-octadecenoyl)-sn-glycero-3-phosphate <=> PPi + CDP-1,2-dioctadecenoylglycerol
  RXNQT-4387.d, rxn27746; EC 2.7.7.41
CTP + H+ + distearoyl phosphatidate <=> PPi + CDP-1,2-dioctadecanoylglycerol
  cytidine diphosphoglyceride pyrophosphorylase, rxn36659; EC 2.7.7.41; dG'0 -3.0 +/- 0.5 kcal/mol (eQuilibrator); MetaCyc CDPDIGLYSYN-RXN; also called CDP diglyceride pyrophosphorylase; CDP-DG; CDP-diacylglyceride synthetase; CDP-diacylglycerol synthase
CTP + H+ + dipalmitoyl phosphatidate <=> PPi + CDP-1,2-dipalmitoylglycerol
  cytidine diphosphoglyceride pyrophosphorylase, rxn36660; EC 2.7.7.41; dG'0 -3.0 +/- 0.5 kcal/mol (eQuilibrator); MetaCyc CDPDIGLYSYN-RXN; also called CDP diglyceride pyrophosphorylase; CDP-DG; CDP-diacylglyceride synthetase; CDP-diacylglycerol synthase; obsolete duplicate of rxn19272, rxn36663, rxn36665, rxn36667
CTP + H+ + distearoyl phosphatidate <=> PPi + CDP-1,2-dioctadecanoylglycerol
  cytidine diphosphoglyceride pyrophosphorylase, rxn36661; EC 2.7.7.41; dG'0 -3.0 +/- 0.5 kcal/mol (eQuilibrator); MetaCyc CDPDIGLYSYN-RXN; also called CDP diglyceride pyrophosphorylase; CDP-DG; CDP-diacylglyceride synthetase; CDP-diacylglycerol synthase; obsolete duplicate of rxn36659, rxn36662, rxn36664, rxn36666
CTP + H+ + distearoyl phosphatidate <=> PPi + CDP-1,2-dioctadecanoylglycerol
  cytidine diphosphoglyceride pyrophosphorylase, rxn36662; EC 2.7.7.41; dG'0 -3.0 +/- 0.5 kcal/mol (eQuilibrator); MetaCyc CDPDIGLYSYN-RXN; also called CDP diglyceride pyrophosphorylase; CDP-DG; CDP-diacylglyceride synthetase; CDP-diacylglycerol synthase; obsolete duplicate of rxn36659, rxn36661, rxn36664, rxn36666
CTP + H+ + dipalmitoyl phosphatidate <=> PPi + CDP-1,2-dipalmitoylglycerol
  cytidine diphosphoglyceride pyrophosphorylase, rxn36663; EC 2.7.7.41; dG'0 -3.0 +/- 0.5 kcal/mol (eQuilibrator); MetaCyc CDPDIGLYSYN-RXN; also called CDP diglyceride pyrophosphorylase; CDP-DG; CDP-diacylglyceride synthetase; CDP-diacylglycerol synthase; obsolete duplicate of rxn19272, rxn36660, rxn36665, rxn36667
CTP + H+ + distearoyl phosphatidate <=> PPi + CDP-1,2-dioctadecanoylglycerol
  cytidine diphosphoglyceride pyrophosphorylase, rxn36664; EC 2.7.7.41; dG'0 -3.0 +/- 0.5 kcal/mol (eQuilibrator); MetaCyc CDPDIGLYSYN-RXN; also called CDP diglyceride pyrophosphorylase; CDP-DG; CDP-diacylglyceride synthetase; CDP-diacylglycerol synthase; obsolete duplicate of rxn36659, rxn36661, rxn36662, rxn36666
CTP + H+ + dipalmitoyl phosphatidate <=> PPi + CDP-1,2-dipalmitoylglycerol
  cytidine diphosphoglyceride pyrophosphorylase, rxn36665; EC 2.7.7.41; dG'0 -3.0 +/- 0.5 kcal/mol (eQuilibrator); MetaCyc CDPDIGLYSYN-RXN; also called CDP diglyceride pyrophosphorylase; CDP-DG; CDP-diacylglyceride synthetase; CDP-diacylglycerol synthase; obsolete duplicate of rxn19272, rxn36660, rxn36663, rxn36667
CTP + H+ + distearoyl phosphatidate <=> PPi + CDP-1,2-dioctadecanoylglycerol
  cytidine diphosphoglyceride pyrophosphorylase, rxn36666; EC 2.7.7.41; dG'0 -3.0 +/- 0.5 kcal/mol (eQuilibrator); MetaCyc CDPDIGLYSYN-RXN; also called CDP diglyceride pyrophosphorylase; CDP-DG; CDP-diacylglyceride synthetase; CDP-diacylglycerol synthase; obsolete duplicate of rxn36659, rxn36661, rxn36662, rxn36664
CTP + H+ + dipalmitoyl phosphatidate <=> PPi + CDP-1,2-dipalmitoylglycerol
  cytidine diphosphoglyceride pyrophosphorylase, rxn36667; EC 2.7.7.41; dG'0 -3.0 +/- 0.5 kcal/mol (eQuilibrator); MetaCyc CDPDIGLYSYN-RXN; also called CDP diglyceride pyrophosphorylase; CDP-DG; CDP-diacylglyceride synthetase; CDP-diacylglycerol synthase; obsolete duplicate of rxn19272, rxn36660, rxn36663, rxn36665
CTP + H+ + 2-3-4-Saturated-L-Phosphatidates <=> PPi + CDP-2-3-4-Saturated-Diacylglycerols
  phosphatidate cytidylyltransferase, rxn37815; EC 2.7.7.41; MetaCyc RXN0-5515; obsolete duplicate of rxn26359, rxn26360, rxn38533
CTP + H+ + 2-3-4-Saturated-L-Phosphatidates <=> PPi + CDP-2-3-4-Saturated-Diacylglycerols
  phosphatidate cytidylyltransferase, rxn38533; EC 2.7.7.41; MetaCyc RXN0-5515; obsolete duplicate of rxn26359, rxn26360, rxn37815
ATP + [L-Glutamate:ammonia ligase (ADP-forming)] <=> PPi + Adenylyl-[L-glutamate:ammonia ligase (ADP-forming)]
  ATP:[L-glutamate:ammonia ligase (ADP-forming)] adenylyltransferase, rxn06390; EC 2.7.7.42; KEGG R03473
ATP + Glutamine-synthases <=> PPi + Adenylyl-glutamine-synthases
  glutamine-synthetase adenylyltransferase, rxn19873; EC 2.7.7.42; MetaCyc GSADENYLATION-RXN; also called ATP:[L-glutamate:ammonia ligase (ADP-forming)] adenylyltransferase; ATP:glutamine synthetase adenylyltransferase; [glutamate-ammonia-ligase] adenylyltransferase; adenosine triphosphate:glutamine synthetase adenylyltransferase; not balanced as written (CPDFORMERROR)
ATP + GLYCOGENIN <=> PPi + Glutamine-synthetase-adenylyl-Tyr
  unnamed reaction, rxn47017; EC 2.7.7.42; MetaCyc GSADENYLATION-RXN
CTP + Neu5Ac => PPi + CMP-N-acetylneuraminate
  CTP:N-acetylneuraminate cytidylyltransferase, rxn00827; EC 2.7.7.43; KEGG R01117; MetaCyc RXN-9990
CTP + N-Acylneuraminate <=> PPi + CMP-N-acylneuraminate
  CTP:N-acylneuraminate cytidylyltransferase, rxn01892; EC 2.7.7.43; KEGG R02599
CTP + NeuNGc => PPi + CMP-NeuNGc
  CTP:N-glycoloylneuraminate cytidylyltransferase, rxn02943; EC 2.7.7.43; KEGG R04215
CTP + N-Acetyl-alpha-neuraminate => PPi + CMP-N-acetylneuraminate
  CTP:N-acetylneuraminate cytidylyltransferase, rxn15145; EC 2.7.7.43; KEGG R01117
CTP + N-Acetyl-beta-neuraminate => PPi + CMP-N-acetylneuraminate
  CTP:N-acetylneuraminate cytidylyltransferase, rxn15146; EC 2.7.7.43; KEGG R01117; MetaCyc RXN-9990
CTP + CPD-1119 <=> PPi + CPD-189
  CMP-Neu5Ac synthetase, rxn19068; EC 2.7.7.43; MetaCyc ACYLNEURAMINATE-CYTIDYLYLTRANSFERASE-RXN; also called CMP-N-acetylneuraminate synthase; CMP-N-acetylneuraminate synthetase; CMP-N-acetylneuraminic acid synthase; CMP-NANA synthetase
CTP + Neu5Ac => PPi + CMP-N-acetylneuraminate
  RXN-9990.c, rxn25964; EC 2.7.7.43; KEGG R01117; MetaCyc RXN-9990; also called CTP:N-acetylneuraminate cytidylyltransferase; obsolete duplicate of rxn00827, rxn25965
CTP + Neu5Ac => PPi + CMP-N-acetylneuraminate
  RXN-9990.n, rxn25965; EC 2.7.7.43; KEGG R01117; MetaCyc RXN-9990; also called CTP:N-acetylneuraminate cytidylyltransferase; obsolete duplicate of rxn00827, rxn25964
UTP + H+ + 1-Phospho-alpha-D-glucuronate <=> PPi + UDPglucuronate
  UTP:1-phospho-alpha-D-glucuronate uridylyltransferase, rxn01005; EC 2.7.7.44; dG'0 0.6 +/- 0.0 kcal/mol (openTECR); KEGG R01381; MetaCyc 2.7.7.44-RXN; Rhea 16325, 16326, 16327, 16328; also called UDP-D-glucuronic acid pyrophosphorylase; UDP-glucuronate pyrophosphorylase; UDP-glucuronic acid pyrophosphorylase; glucuronate-1-phosphate uridylyltransferase
2 GTP + H+ <=> PPi + GppppG
  GTP:GTP guanylyltransferase, rxn00009; EC 2.7.7.45; KEGG R00012; MetaCyc 2.7.7.45-RXN; Rhea 18153, 18154, 18155, 18156; also called GTP-GTP guanylyltransferase; Gp4G synthetase; diguanosine tetraphosphate synthetase; guanosine triphosphate-guanose triphosphate guanylyltransferase
2 GTP + H+ <=> PPi + GppppG
  GTP:GTP guanylyltransferase, rxn33150; EC 2.7.7.45; KEGG R00012; MetaCyc 2.7.7.45-RXN; Rhea 18153, 18154, 18155, 18156; also called GTP-GTP guanylyltransferase; Gp4G synthetase; diguanosine tetraphosphate synthetase; guanosine triphosphate-guanose triphosphate guanylyltransferase; obsolete duplicate of rxn00009, rxn33152